# yvcA->yvzA operon

Organism: Bacillus subtilis 168
Source: SubtiWiki

Genes in order:
1. yvcA (BSU_34850): lipoprotein
2. yvcB (BSU_34840): unknown
3. yvzA (BSU_34830): unknown

Repressed by: abrB
Activated by: degU
